probable HIT family protein (PA3295)

Organism: Pseudomonas aeruginosa PAO1
Location: Cytoplasmic
Specific function: catalytic activity